GBP1 GTPase promotes assembly of the non-canonical inflammasome via association with lipopolysaccharide (Human).
Organism: Homo sapiens
Type: Gene Ontology causal activity model
Gene products: CASP4, GBP1

Steps, upstream to downstream:
1. GTPase activity, enabled by GBP1 [direct assay: PMID 29144452]
   occurs in: cytoplasmic vesicle [PMID 29144452]
   part of: cytolysis in another organism (part of non-canonical inflammasome complex assembly (part of defense response to bacterium)) [PMID 31268602]
   directly positively regulates (+) step 2 (GBP1 lipopolysaccharide binding) [direct assay: PMID 29144452]
2. lipopolysaccharide binding, enabled by GBP1 [direct assay: PMID 32510692]
   occurs in: cytoplasmic vesicle [PMID 29144452]
   part of: non-canonical inflammasome complex assembly (part of defense response to bacterium) [PMID 32510692]
   provides input for step 3 (CASP4 lipid binding) [direct assay: PMID 32510692]
3. lipid binding, enabled by CASP4 [direct assay: PMID 25119034]
   input: lipid A(4-) [PMID 25119034]
   occurs in: cytosol [PMID 23661706]
   part of: non-canonical inflammasome complex assembly (part of defense response to bacterium) [PMID 25119034]
   directly positively regulates (+) step 4 (CASP4 cysteine-type endopeptidase activity) [direct assay: PMID 25119034]
4. cysteine-type endopeptidase activity, enabled by CASP4 [direct assay: PMID 26375003]
   input: CASP4 [PMID 34671164]
   occurs in: cytosol [PMID 23661706]
   part of: protein maturation (part of non-canonical inflammasome complex assembly) [PMID 25119034]